Organism: Homo sapiens

Regulation collected from pathway and interaction resources:
1. FOXP3 (Forkhead box protein P3) regulates transcription of [this gene product] [HTRIdb; PMID 20554955]
2. Binding partners, no direction known: DNAAF10 [HINT, IntAct, SPIKE; PMID 18538670, 33961781]; HSP90AA1 [DIP, HINT, IntAct, Lit-BM-17; PMID 24794838, 21360678, 30033218, 35271311, 25036637, 19875381]; HSP90AB1 [DIP, HINT; PMID 24794838, 35271311]; IKBKG [BioGRID, InnateDB, Lit-BM-17; PMID 21184742, 20098747]; PFDN2 [HINT, IntAct, Lit-BM-17; PMID 33961781, 25036637, 17643375, 19450687]; POLR3A [HINT, Lit-BM-17; PMID 33961781, 17643375, 25036637]; RUVBL2 [BioGRID, HINT; PMID 19180575, 29662061, 33961781, 35271311]; URI1 [HINT, IntAct, Lit-BM-17; PMID 33961781, 25036637, 17643375, 19450687]; UXT [HINT, IntAct, Lit-BM-17; PMID 33961781, 25036637, 17643375, 19450687]

Intercellular roles and location: intracellular

Target: RPAP3
Identifier: Q9H6T3
Protein name: RNA polymerase II-associated protein 3